Protein-L-Arginines (cpd27935) in ModelSEED biochemistry

formula C6H14N4OR2, charge 2; SMILES *[NH2+][C@@H](CCC[NH+]=C(N)N)C(*)=O

Synonyms: a [protein]-L-arginine; protein-L-arginine

MetaCyc Protein-L-Arginines

Formed in:
- H2O + CPD-557 <=> ADPribose + Protein-L-Arginines (rxn19076, EC 3.2.2.19)
- Charged-ARG-tRNAs + General-Protein-Substrates <=> ARG-tRNAs + Protein-L-Arginines (rxn19183, EC 2.3.2.8)
- H2O + Protein-Arginine-Aminocarbinol <=> H+ + D-Lactate + Protein-L-Arginines (rxn43209, EC 3.5.1.124)
- H2O + Protein-Arginine-Phosphates <=> Phosphate + Protein-L-Arginines (rxn46329, EC 3.9.1.2)
- 2 O2 + 2 2-Oxoglutarate + Protein-N-Nprime-omega-dimethyl-arginine <=> 2 CO2 + 2 Succinate + 2 Formaldehyde + Protein-L-Arginines (rxn58423)
- 2 O2 + 2 2-Oxoglutarate + Protein-N-omega-dimethyl-arginine <=> 2 CO2 + 2 Succinate + 2 Formaldehyde + Protein-L-Arginines (rxn58583)
- O2 + 2-Oxoglutarate + Cytochrome-c-N-O-methyl-arginines <=> CO2 + Succinate + Formaldehyde + Protein-L-Arginines (rxn59981)
Consumed in:
- H2O + Protein-L-Arginines <=> NH3 + PROTEIN-L-CITRULLINE (rxn20621, EC 3.5.3.15)
- NAD + Protein-L-Arginines <=> H+ + Nicotinamide + CPD-557 (rxn40846, EC 2.4.2.31)
- S-Adenosyl-L-methionine + Protein-L-Arginines <=> S-Adenosyl-homocysteine + H+ + Protein-N5-methyl-arginine (rxn41364, EC 2.1.1.322)
- ATP + Protein-L-Arginines <=> ADP + H+ + Protein-Arginine-Phosphates (rxn43913, EC 2.7.14.1)
- 2-Oxopropanal + Protein-L-Arginines <=> Protein-Arginine-Aminocarbinol (rxn43966)
- 2 S-Adenosyl-L-methionine + Protein-L-Arginines <=> 2 S-Adenosyl-homocysteine + 2 H+ + Protein-N-Nprime-omega-dimethyl-arginine (rxn45142, EC 2.1.1.320)
- S-Adenosyl-L-methionine + Protein-L-Arginines <=> S-Adenosyl-homocysteine + H+ + Cytochrome-c-N-O-methyl-arginines (rxn47029)
- 2 S-Adenosyl-L-methionine + Protein-L-Arginines <=> 2 S-Adenosyl-homocysteine + 2 H+ + Protein-N-omega-dimethyl-arginine (rxn47460, EC 2.1.1.319)
- O2 + 2-Oxoglutarate + Protein-L-Arginines <=> CO2 + Succinate + 50S-Ribo-protein-L16-Hydroxylarginine (rxn57182)
- H2O + Protein-L-Arginines <=> Urea + a [protein]-L-ornithine (rxn57275)